Protein: HMGB2 (high mobility group box 2)
Species: Homo sapiens
Database: PhosphoSitePlus regulatory sites
Protein type: DNA-binding; Nuclear receptor co-regulator
UniProt: P26583

Modified sites with a known effect (1):
- K3 acetylation: _____MGkGDPNKPR | process: chromatin organization, altered | PMID 15005629
